Deoxy-Ribonucleoside-Monophosphates (cpd26940) in ModelSEED biochemistry

formula C5H8O6PR, charge -2; SMILES *[C@H]1C[C@H](O)[C@@H](COP(=O)([O-])[O-])O1

Synonyms: a 2'-deoxynucleoside 5'-monophosphate; a 2'-deoxynucleoside 5'-phosphate; a 2'-deoxyribonucleoside 5'-monophosphate; a deoxynucleoside 5'-monophosphate; a deoxynucleoside monophosphate; a deoxyribonucleoside monophosphate

MetaCyc Deoxy-Ribonucleoside-Monophosphates

Formed in:
- ATP + Deoxy-Ribonucleosides <=> ADP + H+ + Deoxy-Ribonucleoside-Monophosphates (rxn17665, EC 2.7.1.145)
- Deoxy-Ribonucleosides + Nucleotides <=> Deoxy-Ribonucleoside-Monophosphates + Nucleosides (rxn20464, EC 2.7.1.77)
- H2O <=> Deoxy-Ribonucleoside-Monophosphates (rxn40586, EC 3.1.11.1, 3.1.11.2)
- Deoxy-Ribonucleosides + 3-Prime-Nucleoside-Monophosphates <=> Deoxy-Ribonucleoside-Monophosphates + Nucleosides (rxn45068, EC 2.7.1.77)
- Deoxy-Ribonucleosides + Nucleoside-Monophosphates <=> Deoxy-Ribonucleoside-Monophosphates + Nucleosides (rxn45178)
- H2O + DNA-containing-abasic-Sites <=> H+ + 2 Deoxy-Ribonucleoside-Monophosphates (rxn46052, EC 3.1.21.7)
- ATP <=> ADP + Phosphate + Deoxy-Ribonucleoside-Monophosphates (rxn47924)
- H2O + Single-Stranded-DNAs <=> 2 Deoxy-Ribonucleoside-Monophosphates (rxn57884)
- H2O + DNA-N <=> Deoxy-Ribonucleoside-Monophosphates (rxn59384)
- H2O + DNA-N <=> DNA-N + Deoxy-Ribonucleoside-Monophosphates (rxn60843)
- H2O + 3-Hydroxy-Terminated-DNAs <=> 3-Hydroxy-Terminated-DNAs + Deoxy-Ribonucleoside-Monophosphates (rxn60846)
Consumed in:
- ATP + H+ + Deoxy-Ribonucleoside-Monophosphates <=> ADP + Deoxy-Ribonucleoside-Diphosphates (rxn19458, EC 2.7.4.13)
- H2O + Deoxy-Ribonucleoside-Monophosphates <=> Phosphate + Deoxy-Ribonucleosides (rxn26068, EC 3.1.3.-, 3.1.3.89)